MNXR160778: Phosphatidylinositol 3-phosphatase (18:2(9Z,12Z)/16:1(9Z))

Reaction: Phosphatidylinositol(18:2(9Z,12Z)/16:1(9Z)) (MNXM1093618) + phosphate (MNXM9) = 1-Phosphatidyl-1D-myo-inositol 3-phosphate(18:2(9Z,12Z)/16:1(9Z)) (MNXM1093638) + H2O (WATER)
Not balanced or not checked.
Compounds:
- Phosphatidylinositol(18:2(9Z,12Z)/16:1(9Z)) (MNXM1093618; biggM:pail182n61619Z)
- phosphate (MNXM9; chebi:43474), HO4P, charge -2, SMILES [H]OP(=O)([O-])[O-]
- 1-Phosphatidyl-1D-myo-inositol 3-phosphate(18:2(9Z,12Z)/16:1(9Z)) (MNXM1093638; biggM:pail3p182n61619Z)
- H2O (WATER; mnx:WATER), H2O, charge 0, SMILES [H]O[H]

The same reaction in each source database:
- BiGG PIP3P_LNA_HDE_c (Phosphatidylinositol 3-phosphatase (18:2(9Z,12Z)/16:1(9Z))): Phosphate + Phosphatidylinositol(18:2(9Z,12Z)/16:1(9Z)) = H2O H2O + 1-Phosphatidyl-1D-myo-inositol 3-phosphate(18:2(9Z,12Z)/16:1(9Z))
